EC 2.1.1.72: site-specific DNA-methyltransferase (adenine-specific) (BRENDA) (part 1 of 7)
Reaction: S-adenosyl-L-methionine + DNA adenine = S-adenosyl-L-homocysteine + DNA 6-methylaminopurine
Class: Transferases > Transferring one-carbon groups > Methyltransferases
Synonyms: adenine methyltransferase, adenine N6-methyltransferase, adenine-N6 DNA methyltransferase, adenine-N6 MTAse, AhdI methyltransferase, ApyPI, AquII, AquIII, AquIV, BamHI MTase, BsbI, CcrM, CcrM DNA adenine methyltransferase, CcrM methylase, CdpI, cell cycle-regulated methyltransferase, cell-cycle regulating MTase, CstMI, Dam, Dam DNA-(adenine-N6)-methyltransferase, Dam DNA-(adenine-N6)-MTase, Dam methylase, Dam MTase, DNA adenine 5'-GATC-3' methylase, DNA adenine methylase, DNA adenine methyltransferase, DNA adenine methyltransferases, DNA adenine MTase, DNA adenine N6-methyltransferases, DNA methyltransferase, DNA MTase, DNA [amino]-methyltransferase, DNA-(adenine N6)-methyltransferase, DNA-(adenine-N6)-methyltransferase, DNA-(adenine-N6-)-methyltransferase, DNA-(N6-adenine)-methyltransferase, DNA-adenine methyltransferase, DNA-[adenine] methyltransferase, DNA-[adenine] MTase, DNA-[N6-adenine] MTase, DNA-[N6-adenine]-methyltransferase, DNA:m6A MTase, DNAm6A MTase, DraRI, DrdIV, EcoDam, EcoDam DNA-[N6-adenine] MTase, EcoKDam, EcoP15I, EcoP15I MTase, EcoRII DNA methyltransferase, EcoRV, gamma-adenine MTase, Hia5 protein, Hin1523 protein, HP0050 methyltransferase, HP0593 DNA-(N6-adenine)-methyltransferase, HP0593 MTase, HpyAXII, HpyIIIM, KpnI DNA methyltransferase, KpnI DNA-(N6-adenine)-methyltransferase, KpnI MTase, M-RsrI, M. TthP, M.BseCI, M.BstZ1II, M.Csp231I, M.DpnM, M.EcaI, M.EcoKCcrM, M.EcoP15I, M.EcoRI, M.EcoRII, M.EcoRV, M.EfaBMDam, M.HpyAXII, M.KpnI, M.MboIIA, M.NgoAXP, M.RsrI, M.TaqI, M1.MboII, M2.BstSEI, m6A methyltransferase, MaqI, MmeI, modification methylase, More, MTase, N-6 adenine-specific DNA methyltransferase 1, N6 adenine methyltransferase, N6 adenine MTase, N6-Ade MTase, N6-adenine DNA -methyltransferase, N6-adenine methyltransferase, N6-adenine MTase, N6AMT1, N6_N4_MTase, NgoAXPMod subunit, NhaXI, NlaCI, Nme1821 protein, NmeAIII, PlaDI, PspOMII, PspPRI, RceI, restriction-modification system, RpaB5I, RsrI N6-adenine DNA methyltransferase, SdeAI, specific methyltransferase, SpoDI, T4 Dam, T4 Dam (N6-Ade)-MTase, T4 Dam DNA methyltransferase, T4 Dam DNA-(N6-adenine)-methyltransferase, T4 Dam MTase, T4 DNA-adenine methyltransferase, T4Dam, T4Dam DNA-[N6-adenine] MTase, T4DNA-(N6-adenine)-methyltransferase, type IC M.EcoR124I DNA methyltransferase, VspI methyltransferase, Wadmtase, [N6-adenine] MTase

Protein in Escherichia coli: studied in [Thielking 1997, Marzabal 1995, Horton 2005, Mashhoon 2004, Liebert 2004, Hernday 2003, Zinoviev 2004b, Baskunov 2005, Bheemanaik 2006, Seshasayee 2007, Jois 2008, Coffin 2009a, Kumar 2008, Elsawy 2009, Low 2008, Marinus 2009, Bang 2008, Peterson 2008, Chahar 2010, Singh 2011, Bonnist 2012, Pollak 2012, Clark 2012, Pollak 2015, Gupta 2015]; studied in [Wons 2018]; M.EcoRV, M.EcoRI, Escherichia coli dam methyltransferase and M.FokI enzyme [Jeltsch 1999]; gene yhdJ or ccrM [Kossykh 2004]; derivatives of strain AB1157 [Robbins-Manke 2005]; dam (P0AEE8) [Horton 2006, Coffin 2008, Elsawy 2014, Horton 2015]; strains GHE131, GHE134, GHE135 and GM2163 [Faelker 2005]; hsdM (P10484) [Obarska 2006]; dam (P0AEE9) [Coffin 2009b]
Reaction and mechanism in Escherichia coli: S-adenosyl-L-methionine + adenine in DNA = S-adenosyl-L-homocysteine + N6-methyladenine in DNA (ordered bi bi mechanism with S-adenosyl-L-methionine binding first, fast methyl transfer, slow product release) [Mashhoon 2004]; S-adenosyl-L-methionine + adenine in DNA = S-adenosyl-L-homocysteine + N6-methyladenine in DNA (D181 and Y184 are essential for activity) [Liebert 2004]
Natural substrates and products in Escherichia coli: S-adenosyl-L-methionine + DNA adenine -> S-adenosyl-L-homocysteine + DNA 6-methylaminopurine [Horton 2005, Liebert 2004, Zinoviev 2004b, Clark 2012, Elsawy 2014, Horton 2015]; S-adenosyl-L-methionine + DNA adenine -> S-adenosyl-L-homocysteine + DNA 6-methylaminopurine (the enzyme is cell cycle regulated and essential for viability) [Kossykh 2004]; S-adenosyl-L-methionine + DNA adenine -> S-adenosyl-L-homocysteine + DNA 6-methylaminopurine (enzyme is a critical regulator of bacterial virulence) [Mashhoon 2004]; S-adenosyl-L-methionine + DNA adenine -> S-adenosyl-L-homocysteine + DNA 6-methylaminopurine (methylation of the site GATCprox proximal to the promotor is required for transition to the phase On state by specifically blocking PapI-dependent binding of Lrp to promotor proximal sites 4-6, expression of pyelonephritis-associated pili, i.e. Pap, in uropathogenic Escherichia coli is epigenetically controlled by a reversible OFF to ON switch, overview) [Hernday 2003]; S-adenosyl-L-methionine + DNA adenine -> S-adenosyl-L-homocysteine + DNA 6-methyladenine (EcoP15I MTase adds a methyl group to the second adenine in the recognition sequence 5'-CAGCAG-3' in the presence of S-adenosyl-L-methionine) [Jois 2008]; the preferred substrate consists of the annealed product of oligonucleotides 5'-CATTTACTTGATCCGGTATGC-3' and 5'-GCATACCGGATCAAGTAAATG-3', while the nonpreferred substrate consists of the annealed product of oligonucleotides 5'-CATTTAGACGATCTTTTATGC-3' and 5'-GCATAAAAGATCGTCTAAATG-3' [Coffin 2009a]; S-adenosyl-L-methionine + DNA adenine -> S-adenosyl-L-homocysteine + DNA 6-methyladenine (Dam belongs to the alpha-class of adenine methyltransferases and transfers a methyl group to the N-6 position of the adenine in the DNA sequence 5'-GATC-3') [Coffin 2009a]; S-adenosyl-L-methionine + DNA adenine -> S-adenosyl-L-homocysteine + DNA 6-methyladenine [Kumar 2008, Singh 2011]; S-adenosyl-L-methionine + DNA adenine -> S-adenosyl-L-homocysteine + DNA 6-methyladenine (Dam methylates the adenine residue in GATC sites) [Elsawy 2009]; S-adenosyl-L-methionine + DNA adenine -> S-adenosyl-L-homocysteine + DNA 6-methyladenine (the target sequence is 5'GATC3') [Low 2008]; S-adenosyl-L-methionine + DNA adenine -> S-adenosyl-L-homocysteine + DNA 6-methyladenine (the DNA target sequence is GATC, the natural substrate for the enzyme is hemimethylated DNA, where one strand is methylated and the other is not) [Marinus 2009]; S-adenosyl-L-methionine + DNA adenine -> S-adenosyl-L-homocysteine + DNA 6-methyladenine (DNA adenine methyltransferase methylates the N6 positions of adenines in the sequence 5'-GATC-3') [Bang 2008]
Natural substrates and products in Escherichia coli: S-adenosyl-L-methionine + DNA adenine -> S-adenosyl-L-homocysteine + DNA 6-methyladenine (Dam methylates the N-6 position of the adenine in the sequence 5'-GATC-3', Dam shows a dramatic preference for the in vitro methylation of certain GATC sequences in plasmids and PCR-derived DNAfragments) [Coffin 2008]; S-adenosyl-L-methionine + DNA adenine -> S-adenosyl-L-homocysteine + DNA 6-methyladenine (Dam methylates the N-6 position of adenine in the DNA sequence 5'-GATC-3' and is highly processive, catalyzing multiple methyltransfers prior to dissociating from the DNA) [Coffin 2009b]; S-adenosyl-L-methionine + DNA adenine -> S-adenosyl-L-homocysteine + DNA 6-methyladenine (Dam methylates a GATC recognition site) [Peterson 2008]; the wild type Dam shows no detectable activity at GATT sites [Chahar 2010]; S-adenosyl-L-methionine + DNA adenine -> S-adenosyl-L-homocysteine + DNA 6-methyladenine (the wild type enzyme shows target specificity for GATC sites) [Chahar 2010]; S-adenosyl-L-methionine + DNA adenine -> S-adenosyl-L-homocysteine + DNA 6-methylaminopurine (the enzyme recognizes 5'-GATC-3') [Pollak 2015]; the wild type enzyme is active on hemimethylated and unmethylated DNA substrates [Elsawy 2014]; S-adenosyl-L-methionine + adenine in DNA -> S-adenosyl-L-homocysteine + DNA containing N6-methyladenine (the enzyme specifically binds double-stranded DNA) [Gupta 2015]; S-adenosyl-L-methionine + DNA adenine -> S-adenosyl-L-homocysteine + DNA 6-methyladenine (the enzyme recognizes the palindromic specific sequence 5'-AAGCTT-3' and catalyzes formation of N6-methyladenine at the first A-residue. The enzyme prefers DNA containing a hemimethylated target site) [Wons 2018]
Substrates and products in Escherichia coli: S-adenosyl-L-methionine + DNA adenine -> S-adenosyl-L-homocysteine + DNA 6-methylaminopurine (non-self-complementary tetradecanucleotide duplexes that contain the GATC target sequence. The enzyme is rather tolerant to base modification, binding of the enzyme is inversely proportional to the thermodynamic stability of the duplex in the ternary complex) [Thielking 1997]; S-adenosyl-L-methionine + DNA adenine -> S-adenosyl-L-homocysteine + DNA 6-methylaminopurine (canonical 14mers and various substituted duplexes. Non-selfcomplementary tetradecamer duplex d[GCCGGATCTAGACG]*d[CGTCTAGATCCGGC] containing the hemimethylated GATC target sequence on one or the other strand and modifications in the GATC target sequence of the complementary strands. Large differences in DNA methylation of duplexes containing single dI or dG substitutions of the Dam recognition site are observed compared with the canonical substrate, if the substitution involves the top strand, on the G-C rich side. Substitution in either strand by uracil or 5-ethyluracil result in small perturbation of the methylation patterns. When 2,6-diamino-purine replaces the adenine to be methylated, small but significant methylation is observed) [Marzabal 1995]; S-adenosyl-L-methionine + DNA adenine -> S-adenosyl-L-homocysteine + DNA 6-methylaminopurine (methylation of DNA in a sequence specific manner, low substrate specificity with respect to the target base. Cytosine residues can be methylated if they are located in a C:T mismatch base pair at the target position of the enzyme, modification of cytosine residues at position N4) [Jeltsch 1999]; S-adenosyl-L-methionine + DNA adenine -> S-adenosyl-L-homocysteine + DNA 6-methylaminopurine (transition of enzyme-DNA interaction from nonspecific to specific interaction utilizing different substrates, identification of discriminatory contacts stabilizing the transition state, and antidiscriminatory contacts not affecting the methylation of the cognate site but disfavor activity at noncognate sites, involved are Y119, N120, L122, R124, and P134, overview) [Horton 2005]; S-adenosyl-L-methionine + DNA adenine -> S-adenosyl-L-homocysteine + DNA 6-methylaminopurine (enzyme methylates the first adenine in the sequence ATGCAT) [Kossykh 2004]; S-adenosyl-L-methionine + adenine in DNA -> S-adenosyl-L-homocysteine + N6-methyladenine in DNA [Mashhoon 2004]; S-adenosyl-L-methionine + DNA adenine -> S-adenosyl-L-homocysteine + DNA 6-methylaminopurine (DNA substrate from calf thymus, methylation of adjacent GATC sites is distributive with DNA derived from a genetic element that controls the transcription of the adjacent genes, the first methylation event is followed by enzyme release) [Mashhoon 2004]
Substrates and products in Escherichia coli: substrate specificity with different oligonucleotides, substrate binding specificity, overview [Liebert 2004]; S-adenosyl-L-methionine + DNA adenine -> S-adenosyl-L-homocysteine + DNA 6-methylaminopurine (required substrate recognition target sequence is GATC, occuring base flipping in absence of S-adenosyl-L-methionine is a biphasic process and very fast, but binding of the flipped base into the active site pocket requiring S-adenosyl-L-methionine is slow, active site contains the conserved DPPY motif, whose tyrosine184 residue stacks to the flipped target base) [Liebert 2004]; S-adenosyl-L-methionine + DNA adenine -> S-adenosyl-L-homocysteine + DNA 6-methylaminopurine (methylation of target sequence GATC) [Hernday 2003]; S-adenosyl-L-methionine + DNA adenine -> S-adenosyl-L-homocysteine + DNA 6-methylaminopurine (specific for methylation site sequence GATC and structure, an intact GA sequence is essential for activity, altered structural symmetry of the DNA substrate decreases kcat sharply, the best contact between enzyme and DNA is a palindromic interaction site covering the 5'-symmetric residues, which is located in the major groove, and another one in the 3'-half covering the 3'-symmetric residues is located in the minor groove, overview) [Zinoviev 2004b]; catalyzes the transfer of a methyl group to the C5 position of the 3'-side cytosine of each strand of the recognition sequence, M.EcoRII binding is diminished by factors of 5-30 but the catalytic activity is either abolished or reduced 4-80fold when trans-anti-B[a]P-N2-dG lesions are introduced into the EcoRII recognition sequence, methylation rates are also diminished and in some cases entirely abolished, depending on the position of the lesion within the recognition sequence [Baskunov 2005]; S-adenosyl-L-methionine + DNA adenine -> S-adenosyl-L-homocysteine + DNA 6-methyladenine [Bheemanaik 2006, Horton 2006, Obarska 2006]; DNA methylation by DAM may not globally affect gene transcription by physically blocking access of transcription factors to binding sites, Dam is down regulated in the stationary phase, which correlates with the enrichment of GATC in binding sites for CRP and Sigma 38 [Seshasayee 2007]; S-adenosyl-L-methionine + pUC19 DNA adenine -> S-adenosyl-L-homocysteine + pUC19 DNA 6-methyladenine [Jois 2008]; S-adenosyl-L-methionine + DNA adenine -> S-adenosyl-L-homocysteine + DNA 6-methyladenine (the EcoRV DNA methyltransferase methylates the first adenine in the GATATC recognition sequence) [Bonnist 2012]
Substrates and products in Escherichia coli: S-adenosyl-L-methionine + DNA adenine -> S-adenosyl-L-homocysteine + DNA 6-methyladenine (the enzyme methylates adenines at the N6 position of palindromic 5-GATC-3 sites. The enzyme ethylates both strands of the same site prior to fully dissociating from the DNA, a process referred to as intrasite processivity. Intrasite processivity is disrupted when the DNA flanking a single GATC site is longer than 400 bp on either side. The introduction of a second GATC site within this flanking DNA reinstates intrasite methylation of both sites) [Pollak 2012]; relative to GATC, three near-cognate substrates that carry a base-pair substitution at the first position are still methylated by the enzyme, although at rates reduced by 100fold (AATC) or 1000fold (CATC) [Horton 2015]; the DNA substrate preference for M.EcoVIII is: hemimethylated AAGCTT > AAGCTT > GAGCTT >/= CAGCTT > AATCTT > ATGCTT > ACGCTT > TAGCTT > AACCTT = single stranded AAGCTT > AGGCTT = AAACTT [Wons 2018]; the enzyme is not able to methylate nucleotide sequence containing two mismatches (5'-CAGCTG-3') [Wons 2018]; S-adenosyl-L-methionine + double stranded DNA adenine -> S-adenosyl-L-homocysteine + double stranded DNA 6-methyladenine [Wons 2018]; S-adenosyl-L-methionine + single stranded DNA adenine -> S-adenosyl-L-homocysteine + single stranded DNA 6-methyladenine (the level of single stranded DNA methylation is 7fold lower than double stranded DNA. However, upon star activity conditions (30% DMSO), the efficiency of single stranded DNA modification is raised by up to 50% of the relative activity) [Wons 2018]
Activators (+) in Escherichia coli: 5'-S-(propionic acid)5'-deoxy-9-(1'-beta-D-ribofuranosyl)1,3-dideazaadenine (more than 200% activity in the presence of 0.015 mM 5'-S-(propionic acid)5'-deoxy-9-(1'-beta-D-ribofuranosyl)1,3-dideazaadenine) [Kumar 2008]
Inhibitors (-) in Escherichia coli: methylated DNA (mixed-type inhibition against S-adenosyl-L-methionine, uncompetitive against unmethylated DNA) [Mashhoon 2004]; S-adenosyl-L-homocysteine (competitive against S-adenosyl-L-methionine, uncompetitive against DNA) [Mashhoon 2004]; sinefungin (enzyme-DNA-inhibitor complex formation and structure) [Mashhoon 2004]; diethyl dicarbonate (the inactivation of the enzyme by diethyl dicarbonate is specific for histidine residues, pre-incubating the methylase with DNA is able to protect the enzyme from diethyl dicarbonate inactivation, hydroxylamine is unable to reverse the effect caused by diethyl dicarbonate) [Jois 2008]; imidazole (5 mM) and ethanol (0.02% v/v) do not show any effect on enzyme [Jois 2008]; 5'-S-(2-carboxyethyl)-5'-thioadenosine (non-competitive inhibition) [Kumar 2008]; 5'-allylthio-5'-deoxy-9-(1'-beta-D-ribofuranosyl)6-nitrodideazaadenine, 5'-chloro-5'-deoxyadenosine, 9-(1'-beta-D-ribofuranosyl)6-nitro-1,3-dideazaadenine, 5'-S-(propionamide)5'-deoxy-9-(1'-beta-D-ribofuranosyl)-adenine, 5'-S-(ethylpropionate)5'-deoxy-9-(1'-beta-D-ribofuranosyl)adenine, 5'-S-5'-methylthio deoxyadenosine, 5'-S-propargylthio adenosine, 5'-S-allenylthio adenosine, and 5'-S-propynylthioadenosine have no effect on M.EcoP15I activity [Kumar 2008]; S-adenosyl-L-homocysteine (strong inhibition) [Kumar 2008]; leucine-responsive regulatory protein specifically inhibits Dam methylation of GATC proximal to the pilus genes when pre-assembled onto a pap half-site substrate and when competing kinetically with Dam for access to this site, leucine-responsive regulatory protein does not efficiently inhibit Dam methylation of non-regulatory GATC sites in plasmid DNA, leucine-responsive regulatory protein inhibits Dam methylation of GATC proximal to the pilus genes in a pap substrate where GATC distal to the pilus genes is hemimethylated [Peterson 2008]
Ki in Escherichia coli: 0.005 mM for 5'-S-(2-carboxyethyl)-5'-thioadenosine [Kumar 2008]
IC50 in Escherichia coli: 0.005 mM for 5'-S-(2-carboxyethyl)-5'-thioadenosine [Kumar 2008]
KM in Escherichia coli: turnover numbers for the canonical 14-mer duplex and various substituted duplexes [Thielking 1997]; Km-values fpr 14-mers and various substituted duplexes [Marzabal 1995]; steady-state kinetics, kinetic mechanism, thermodynamics [Mashhoon 2004]; 0.000017 mM for adenine in DNA (pH 8.0, 37°C) [Mashhoon 2004]; quantitative stopped-flow kinetics using 2-aminopurine as a probe to detect base flipping, wild-type and mutant enzymes [Liebert 2004]; detailed kinetics for diverse substrate duplexes and methylation sites [Zinoviev 2004b]; 0.0000036 mM for DNA adenine [Bheemanaik 2006]; 0.0000174 mM for DNA adenine [Bheemanaik 2006]; 0.0000255 mM for DNA adenine [Bheemanaik 2006]; 0.000122 mM for DNA adenine [Bheemanaik 2006]; 0.00027 mM for DNA adenine [Bheemanaik 2006]; 0.0003 mM for DNA adenine [Bheemanaik 2006]; 0.0008 mM for DNA adenine [Bheemanaik 2006]; 0.00083 mM for DNA adenine [Bheemanaik 2006]; 0.00091 mM for DNA adenine [Bheemanaik 2006]; 0.001 mM for DNA adenine [Bheemanaik 2006]; 0.0056 mM for S-adenosyl-L-methionine [Bheemanaik 2006]; 0.0071 mM for DNA adenine [Bheemanaik 2006]; 0.0122 mM for S-adenosyl-L-methionine [Bheemanaik 2006]; 0.0000227 mM for DNA adenine (using the DNA sequence 5'-GCATACCCGATCAAGTAAATG-3', wild type enzyme, in 20 mM potassium phosphate, pH 7.5, 200 mM NaCl, 0.2 mM EDTA, 0.2 mg/ml bovine serum albumin, 2 mM dithiothreitol, 10% (v/v) glycerol, at 22°C) [Coffin 2008]; 0.0000809 mM for DNA adenine (using the DNA sequence 5'-GCATAAAAGATCGTCTAAATG-3', wild type enzyme, in 20 mM potassium phosphate, pH 7.5, 200 mM NaCl, 0.2 mM EDTA, 0.2 mg/ml bovine serum albumin, 2 mM dithiothreitol, 10% (v/v) glycerol, at 22°C) [Coffin 2008]; 0.000007 mM for DNA adenine (using the non-preferred sequence 5'-GCATAAAAGATCGTCTAAATG-3', mutant enzyme R116A, in 20 mM potassium phosphate, pH 7.5, 200 mM NaCl, 0.2 mM EDTA, 0.2 mg/ml bovine serum albumin, 2 mM dithiothreitol, 10% (v/v) glycerol, at 22°C) [Coffin 2009b]; 0.000008 mM for DNA adenine (using the non-preferred sequence 5'-GCATAAAAGATCGTCTAAATG-3', mutant enzyme R95A, in 20 mM potassium phosphate, pH 7.5, 200 mM NaCl, 0.2 mM EDTA, 0.2 mg/ml bovine serum albumin, 2 mM dithiothreitol, 10% (v/v) glycerol, at 22°C) [Coffin 2009b]; 0.00001 mM for DNA adenine (using the non-preferred sequence 5'-GCATAAAAGATCGTCTAAATG-3', mutant enzyme N132A, in 20 mM potassium phosphate, pH 7.5, 200 mM NaCl, 0.2 mM EDTA, 0.2 mg/ml bovine serum albumin, 2 mM dithiothreitol, 10% (v/v) glycerol, at 22°C) [Coffin 2009b]
KM in Escherichia coli: 0.000023 mM for DNA adenine (using the preferred sequence 5'-GCATACCGGATCAAGTAAATG-3', wild type enzyme, in 20 mM potassium phosphate, pH 7.5, 200 mM NaCl, 0.2 mM EDTA, 0.2 mg/ml bovine serum albumin, 2 mM dithiothreitol, 10% (v/v) glycerol, at 22°C) [Coffin 2009b]; 0.000027 mM for DNA adenine (using the non-preferred sequence 5'-GCATAAAAGATCGTCTAAATG-3', mutant enzyme K139A, in 20 mM potassium phosphate, pH 7.5, 200 mM NaCl, 0.2 mM EDTA, 0.2 mg/ml bovine serum albumin, 2 mM dithiothreitol, 10% (v/v) glycerol, at 22°C) [Coffin 2009b]; 0.000031 mM for DNA adenine (using the preferred sequence 5'-GCATACCGGATCAAGTAAATG-3', mutant enzyme N126A, in 20 mM potassium phosphate, pH 7.5, 200 mM NaCl, 0.2 mM EDTA, 0.2 mg/ml bovine serum albumin, 2 mM dithiothreitol, 10% (v/v) glycerol, at 22°C) [Coffin 2009b]; 0.000035 mM for DNA adenine (using the preferred sequence 5'-GCATACCGGATCAAGTAAATG-3', mutant enzyme R116A, in 20 mM potassium phosphate, pH 7.5, 200 mM NaCl, 0.2 mM EDTA, 0.2 mg/ml bovine serum albumin, 2 mM dithiothreitol, 10% (v/v) glycerol, at 22°C) [Coffin 2009b]; 0.000044 mM for DNA adenine (using the preferred sequence 5'-GCATACCGGATCAAGTAAATG-3', mutant enzyme K139A, in 20 mM potassium phosphate, pH 7.5, 200 mM NaCl, 0.2 mM EDTA, 0.2 mg/ml bovine serum albumin, 2 mM dithiothreitol, 10% (v/v) glycerol, at 22°C) [Coffin 2009b]; 0.000076 mM for DNA adenine (using the preferred sequence 5'-GCATACCGGATCAAGTAAATG-3', mutant enzyme N132A, in 20 mM potassium phosphate, pH 7.5, 200 mM NaCl, 0.2 mM EDTA, 0.2 mg/ml bovine serum albumin, 2 mM dithiothreitol, 10% (v/v) glycerol, at 22°C) [Coffin 2009b]; 0.000081 mM for DNA adenine (using the non-preferred sequence 5'-GCATAAAAGATCGTCTAAATG-3', wild type enzyme, in 20 mM potassium phosphate, pH 7.5, 200 mM NaCl, 0.2 mM EDTA, 0.2 mg/ml bovine serum albumin, 2 mM dithiothreitol, 10% (v/v) glycerol, at 22°C) [Coffin 2009b]; 0.000083 mM for DNA adenine (using the preferred sequence 5'-GCATACCGGATCAAGTAAATG-3', mutant enzyme R137A, in 20 mM potassium phosphate, pH 7.5, 200 mM NaCl, 0.2 mM EDTA, 0.2 mg/ml bovine serum albumin, 2 mM dithiothreitol, 10% (v/v) glycerol, at 22°C) [Coffin 2009b]; 0.000086 mM for DNA adenine (using the preferred sequence 5'-GCATACCGGATCAAGTAAATG-3', mutant enzyme R95A, in 20 mM potassium phosphate, pH 7.5, 200 mM NaCl, 0.2 mM EDTA, 0.2 mg/ml bovine serum albumin, 2 mM dithiothreitol, 10% (v/v) glycerol, at 22°C) [Coffin 2009b]; 0.00022 mM for DNA adenine (using the non-preferred sequence 5'-GCATAAAAGATCGTCTAAATG-3', mutant enzyme R137A, in 20 mM potassium phosphate, pH 7.5, 200 mM NaCl, 0.2 mM EDTA, 0.2 mg/ml bovine serum albumin, 2 mM dithiothreitol, 10% (v/v) glycerol, at 22°C) [Coffin 2009b]
KM in Escherichia coli: 0.0003 mM for DNA adenine (in 50 mM NaCl, 50 mM HEPES, 1 mM EDTA, pH 7.5, temperature not specified in the publication) [Bonnist 2012]; 0.012 mM for S-adenosyl-L-methionine (in 50 mM NaCl, 50 mM HEPES, 1 mM EDTA, pH 7.5, temperature not specified in the publication) [Bonnist 2012]; 0.0000244 mM for double stranded DNA adenine (with specific sequence MAGCTT/TTCGAA, at pH 7.0 and 37°C) [Wons 2018]; 0.0000751 mM for double stranded DNA adenine (with specific sequence AAGCTT/TTCGAA, at pH 7.0 and 37°C) [Wons 2018]; 0.0000782 mM for double stranded DNA adenine (with specific sequence CAGCTT/GTCGAA, at pH 7.0 and 37°C) [Wons 2018]; 0.0000784 mM for double stranded DNA adenine (with specific sequence GAGCTT/CTCGAA, at pH 7.0 and 37°C) [Wons 2018]; 0.0000855 mM for double stranded DNA adenine (with specific sequence TAGCTT/ATGCAA, at pH 7.0 and 37°C) [Wons 2018]; 0.000089 mM for double stranded DNA adenine (with specific sequence ACGCTT/TGCGAA, at pH 7.0 and 37°C) [Wons 2018]; 0.0000912 mM for double stranded DNA adenine (with specific sequence AGGCTT/TCCGAA, at pH 7.0 and 37°C) [Wons 2018]; 0.0000914 mM for double stranded DNA adenine (with specific sequence ATGCTT/TACGAA, at pH 7.0 and 37°C) [Wons 2018]; 0.0001023 mM for double stranded DNA adenine (with specific sequence AAACTT/TTTGAA, at pH 7.0 and 37°C) [Wons 2018]; 0.0001273 mM for double stranded DNA adenine (with specific sequence AACCTT/TTGGAA, at pH 7.0 and 37°C) [Wons 2018]; 0.000143 mM for double stranded DNA adenine (with specific sequence AATCTT/TTAGAA, at pH 7.0 and 37°C) [Wons 2018]; 0.0002576 mM for single stranded DNA adenine (with specific sequence AAGCTT, at pH 7.0 and 37°C) [Wons 2018]; 0.00027 mM for S-adenosyl-L-methionine (at pH 7.0 and 37°C) [Wons 2018]
kcat in Escherichia coli: turnover numbers for the canonical 14-mer duplex and various substituted duplexes [Thielking 1997]; 0.0155 s-1 for adenine in DNA (pH 8.0, 37°C) [Mashhoon 2004]; 0.000096 s-1 for DNA adenine [Bheemanaik 2006]; 0.000118 s-1 for S-adenosyl-L-methionine [Bheemanaik 2006]; 0.00021 s-1 for S-adenosyl-L-methionine [Bheemanaik 2006]; 0.000248 s-1 for S-adenosyl-L-methionine [Bheemanaik 2006]; 0.00028 s-1 for S-adenosyl-L-methionine [Bheemanaik 2006]; 0.00117 s-1 for S-adenosyl-L-methionine [Bheemanaik 2006]; 0.0041 s-1 for DNA adenine [Bheemanaik 2006]; 0.0053 s-1 for DNA adenine [Bheemanaik 2006]; 0.0056 s-1 for DNA adenine [Bheemanaik 2006]; 0.0208 s-1 for DNA adenine [Bheemanaik 2006]; 0.094 s-1 for DNA adenine [Bheemanaik 2006]; 0.105 s-1 for DNA adenine [Bheemanaik 2006]; 0.11 s-1 for DNA adenine [Bheemanaik 2006]; 0.124 s-1 for DNA adenine [Bheemanaik 2006]; 0.14 s-1 for DNA adenine [Bheemanaik 2006]; 0.142 s-1 for DNA adenine [Bheemanaik 2006]; 0.16 s-1 for DNA adenine [Bheemanaik 2006]; 0.167 s-1 for DNA adenine [Bheemanaik 2006]; 0.203 s-1 for DNA adenine [Bheemanaik 2006]; 0.23 s-1 for DNA adenine [Bheemanaik 2006]; 0.25 s-1 for DNA adenine [Bheemanaik 2006]; 0.27 s-1 for DNA adenine [Bheemanaik 2006]; 0.3 s-1 for DNA adenine [Bheemanaik 2006]; 0.316 s-1 for DNA adenine [Bheemanaik 2006]; 0.37 s-1 for DNA adenine [Bheemanaik 2006]; 0.447 s-1 for DNA adenine [Bheemanaik 2006]; 0.58 s-1 for DNA adenine [Bheemanaik 2006]; 0.93 s-1 for DNA adenine [Bheemanaik 2006]; 0.003 s-1 for DNA adenine (in 100 mM Tris (pH 8.0), 1 mM EDTA, 1 mM dithiothreitol, and 0.2 mg/ml bovine serum albumin, at 22°C) [Coffin 2009a]; 0.0038 s-1 for DNA adenine (using the DNA sequence 5'-GCATACCCGATCAAGTAAATG-3', wild type enzyme, in 20 mM potassium phosphate, pH 7.5, 200 mM NaCl, 0.2 mM EDTA, 0.2 mg/ml bovine serum albumin, 2 mM dithiothreitol, 10% (v/v) glycerol, at 22°C) [Coffin 2008]; 0.015 s-1 for DNA adenine (using the DNA sequence 5'-GCATAAAAGATCGTCTAAATG-3', wild type enzyme, in 20 mM potassium phosphate, pH 7.5, 200 mM NaCl, 0.2 mM EDTA, 0.2 mg/ml bovine serum albumin, 2 mM dithiothreitol, 10% (v/v) glycerol, at 22°C) [Coffin 2008]; 0.00017 s-1 for DNA adenine (using the non-preferred sequence 5'-GCATAAAAGATCGTCTAAATG-3', mutant enzyme N132A, in 20 mM potassium phosphate, pH 7.5, 200 mM NaCl, 0.2 mM EDTA, 0.2 mg/ml bovine serum albumin, 2 mM dithiothreitol, 10% (v/v) glycerol, at 22°C) [Coffin 2009b]; 0.00082 s-1 for DNA adenine (using the non-preferred sequence 5'-GCATAAAAGATCGTCTAAATG-3', mutant enzyme R95A, in 20 mM potassium phosphate, pH 7.5, 200 mM NaCl, 0.2 mM EDTA, 0.2 mg/ml bovine serum albumin, 2 mM dithiothreitol, 10% (v/v) glycerol, at 22°C) [Coffin 2009b]

References:
[Thielking 1997] Thielking, V.; Du Bois, S.; Eritja, R.; Guschlbauer, W. Dam methyltransferase from Escherichia coli. Kinetic studies using modified DNA oligomers. Nonmethylated substrates (1997), Biol. Chem., 378, 407-415.
[Marzabal 1995] Marzabal, S.; DuBois, S.; Thielking, V.; Cano, A.; Eritja, R.; Guschlbauer, W. Dam methylase from Escherichia coli: kinetic studies using modified DNA oligomers: hemimethylated substrates (1995), Nucleic Acids Res., 23, 3648-3655.
[Jeltsch 1999] Jeltsch, A.; Christ, F.; Fatemi, M.; Roth, M. On the substrate specificity of DNA methyltransferases. Adenine-N6 DNA methyltransferases also modify cytosine residues at position N4 (1999), J. Biol. Chem., 274, 19538-19544.
[Horton 2005] Horton, J.R.; Liebert, K.; Hattman, S.; Jeltsch, A.; Cheng, X. Transition from nonspecific to specific DNA interactions along the substrate-recognition pathway of dam methyltransferase (2005), Cell, 121, 349-361.
[Kossykh 2004] Kossykh, V.G.; Lloyd, R.S. A DNA adenine methyltransferase of Escherichia coli that is cell cycle regulated and essential for viability (2004), J. Bacteriol., 186, 2061-2067.
[Mashhoon 2004] Mashhoon, N.; Carroll, M.; Pruss, C.; Eberhard, J.; Ishikawa, S.; Estabrook, R.A.; Reich, N. Functional characterization of Escherichia coli DNA adenine methyltransferase, a novel target for antibiotics (2004), J. Biol. Chem., 279, 52075-52081.
[Liebert 2004] Liebert, K.; Hermann, A.; Schlickenrieder, M.; Jeltsch, A. Stopped-flow and mutational analysis of base flipping by the Escherichia coli Dam DNA-(adenine-N6)-methyltransferase (2004), J. Mol. Biol., 341, 443-454.
[Hernday 2003] Hernday, A.D.; Braaten, B.A.; Low, D.A. The mechanism by which DNA adenine methylase and PapI activate the pap epigenetic switch (2003), Mol. Cell, 12, 947-957.
[Zinoviev 2004b] Zinoviev, V.V.; Yakishchik, S.I.; Evdokimov, A.A.; Malygin, E.G.; Hattman, S. Symmetry elements in DNA structure important for recognition/methylation by DNA [amino]-methyltransferases (2004), Nucleic Acids Res., 32, 3930-3934.
[Baskunov 2005] Baskunov, V.B.; Subach, F.V.; Kolbanovskiy, A.; Kolbanovskiy, M.; Eremin, S.A.; Johnson, F.; Bonala, R.; Geacintov, N.E.; Gromova, E.S. Effects of benzo[a]pyrene-deoxyguanosine lesions on DNA methylation catalyzed by EcoRII DNA methyltransferase and on DNA cleavage effected by EcoRII restriction endonuclease (2005), Biochemistry, 44, 1054-1066.
[Bheemanaik 2006] Bheemanaik, S.; Reddy, Y.V.; Rao, D.N. Structure, function and mechanism of exocyclic DNA methyltransferases (2006), Biochem. J., 399, 177-190.
[Robbins-Manke 2005] Robbins-Manke, J.L.; Zdraveski, Z.Z.; Marinus, M.; Essigmann, J.M. Analysis of global gene expression and double-strand-break formation in DNA adenine methyltransferase- and mismatch repair-deficient Escherichia coli (2005), J. Bacteriol., 187, 7027-7037.
[Horton 2006] Horton, J.R.; Liebert, K.; Bekes, M.; Jeltsch, A.; Cheng, X. Structure and substrate recognition of the Escherichia coli DNA adenine methyltransferase (2006), J. Mol. Biol., 358, 559-570.
[Faelker 2005] Faelker, S.; Schmidt, M.A.; Heusipp, G. DNA methylation in Yersinia enterocolitica: role of the DNA adenine methyltransferase in mismatch repair and regulation of virulence factors (2005), Microbiology, 151, 2291-2299.
[Obarska 2006] Obarska, A.; Blundell, A.; Feder, M.; Vejsadova, S.; Sisakova, E.; Weiserova, M.; Bujnicki, J.M.; Firman, K. Structural model for the multisubunit Type IC restriction-modification DNA methyltransferase M.EcoR124I in complex with DNA (2006), Nucleic Acids Res., 34, 1992-2005.
[Seshasayee 2007] Seshasayee, A.S. An assessment of the role of DNA adenine methyltransferase on gene expression regulation in E. coli (2007), PLoS ONE, 2, e273.
[Jois 2008] Jois, P.; Madhu, N.; Rao, D. Role of histidine residues in EcoP15I DNA methyltransferase activity as probed by chemical modification and site-directed mutagenesis (2008), Biochem. J., 410, 543-553.
[Coffin 2009a] Coffin, S.R.; Reich, N.O. Escherichia coli DNA adenine methyltransferase: intrasite processivity and substrate-induced dimerization and activation (2009), Biochemistry, 48, 7399-7410.
[Kumar 2008] Kumar, R.; Srivastava, R.; Singh, R.; Surolia, A.; Rao, D. Activation and inhibition of DNA methyltransferases by S-adenosyl-L-homocysteine analogues (2008), Bioorg. Med. Chem., 16, 2276-2285.
[Elsawy 2009] Elsawy, H.; Podobinschi, S.; Chahar, S.; Jeltsch, A. Transition from EcoDam to T4Dam DNA recognition mechanism without loss of activity and specificity (2009), ChemBioChem, 10, 2488-2493.
[Low 2008] Low, D.; Casadesus, J. Clocks and switches: bacterial gene regulation by DNA adenine methylation (2008), Curr. Opin. Microbiol., 11, 106-112.
[Marinus 2009] Marinus, M.G.; Casadesus, J. Roles of DNA adenine methylation in host-pathogen interactions: mismatch repair, transcriptional regulation, and more (2009), FEMS Microbiol. Rev., 33, 488-503.
[Bang 2008] Bang, J.; Bae, S.H.; Park, C.J.; Lee, J.H.; Choi, B.S. Structural and dynamics study of DNA dodecamer duplexes that contain un-, hemi-, or fully methylated GATC sites (2008), J. Am. Chem. Soc., 130, 17688-17696.
[Coffin 2008] Coffin, S.R.; Reich, N.O. Modulation of Escherichia coli DNA methyltransferase activity by biologically derived GATC-flanking sequences (2008), J. Biol. Chem., 283, 20106-20116.
[Coffin 2009b] Coffin, S.R.; Reich, N.O. Escherichia coli DNA adenine methyltransferase: the structural basis of processive catalysis and indirect read-out (2009), J. Biol. Chem., 284, 18390-18400.
[Peterson 2008] Peterson, S.N.; Reich, N.O. Competitive Lrp and Dam assembly at the pap regulatory region: implications for mechanisms of epigenetic regulation (2008), J. Mol. Biol., 383, 92-105.
[Chahar 2010] Chahar, S.; Elsawy, H.; Ragozin, S.; Jeltsch, A. Changing the DNA recognition specificity of the EcoDam DNA-(adenine-N6)-methyltransferase by directed evolution (2010), J. Mol. Biol., 395, 79-88.
[Singh 2011] Singh, D.; Pannier, A.; Zempleni, J. Identification of holocarboxylase synthetase chromatin binding sites in human mammary cell lines using the DNA adenine methyltransferase identification technology (2011), Anal. Biochem., 413, 55-59.
[Bonnist 2012] Bonnist, E.Y.; Liebert, K.; Dryden, D.T.; Jeltsch, A.; Jones, A.C. Using the fluorescence decay of 2-aminopurine to investigate conformational change in the recognition sequence of the EcoRV DNA-(adenine-N6)-methyltransferase on enzyme binding (2012), Biophys. Chem., 160, 28-34.
[Pollak 2012] Pollak, A.J.; Reich, N.O. Proximal recognition sites facilitate intrasite hopping by DNA adenine methyltransferase: Mechanistic exploration of epigenetic gene regulation (2012), J. Biol. Chem., 287, 22873-22881.
[Clark 2012] Clark, T.A.; Murray, I.A.; Morgan, R.D.; Kislyuk, A.O.; Spittle, K.E.; Boitano, M.; Fomenkov, A.; Roberts, R.J.; Korlach, J. Characterization of DNA methyltransferase specificities using single-molecule, real-time DNA sequencing (2012), Nucleic Acids Res., 40, e29.
[Pollak 2015] Pollak, A.; Reich, N. DNA adenine methyltransferase facilitated diffusion is enhanced by protein-DNA roadblock complexes that induce DNA looping (2015), Biochemistry, 54, 2181-2192.
[Elsawy 2014] Elsawy, H.; Chahar, S. Increasing DNA substrate specificity of the EcoDam DNA-(adenine N6)-methyltransferase by site-directed mutagenesis (2014), Biochemistry, 79, 1262-1266.
[Horton 2015] Horton, J.; Zhang, X.; Blumenthal, R.; Cheng, X. Structures of Escherichia coli DNA adenine methyltransferase (Dam) in complex with a non-GATC sequence: Potential implications for methylation-independent transcriptional repression (2015), Nucleic Acids Res., 43, 4296-4308.
[Gupta 2015] Gupta, Y.K.; Chan, S.H.; Xu, S.Y.; Aggarwal, A.K. Structural basis of asymmetric DNA methylation and ATP-triggered long-range diffusion by EcoP15I (2015), Nat. Commun., 6, 7363 .
[Wons 2018] Wons, E.; Mruk, I.; Kaczorowski, T. Isospecific adenine DNA methyltransferases show distinct preferences towards DNA substrates (2018), Sci. Rep., 8, 8243 .